Equation: 3-O-(beta-D-galactosyl-(1->4)-beta-D-xylosyl)-L-seryl-[protein] + UDP-alpha-D-galactose = 3-O-(beta-D-galactosyl-(1->3)-beta-D-galactosyl-(1->4)-beta-D-xylosyl)-L-seryl-[protein] + UDP + H(+)
Left side:
- 3-O-(beta-D-galactosyl-(1->4)-beta-D-xylosyl)-L-seryl-[protein]: GENERIC:12570; reactive part O(3)-(4-beta-D-galactosyl-beta-D-xylosyl)-L-serine residue (CHEBI:132088)
- UDP-alpha-D-galactose [UDP-α-D-galactose(2−)]: CHEBI:66914; formula C15H22N2O17P2, charge -2; SMILES O=c1ccn([C@@H]2O[C@H](COP(=O)([O-])OP(=O)([O-])O[C@H]3O[C@H](CO)[C@H](O)[C@H](O)[C@H]3O)[C@@H](O)[C@H]2O)c(=O)[nH]1
Right side:
- 3-O-(beta-D-galactosyl-(1->3)-beta-D-galactosyl-(1->4)-beta-D-xylosyl)-L-seryl-[protein]: GENERIC:12571; reactive part O(3)-(beta-D-galactosyl-(1->3)-beta-D-galactosyl-(1->4)-beta-D-xylosyl)-L-serine residue (CHEBI:132090)
- UDP [UDP(3−)]: CHEBI:58223; formula C9H11N2O12P2, charge -3; SMILES O=c1ccn([C@@H]2O[C@H](COP(=O)([O-])OP(=O)([O-])[O-])[C@@H](O)[C@H]2O)c(=O)[nH]1
- H(+) [hydron]: CHEBI:15378; formula H, charge 1; SMILES [H+]
Reaction SMILES (left to right): *N[C@@H](CO[C@@H]1OC[C@@H](O[C@@H]2O[C@H](CO)[C@H](O)[C@H](O)[C@H]2O)[C@H](O)[C@H]1O)C(*)=O.O=C1C=CN([C@@H]2O[C@H](COP(=O)([O-])OP(=O)([O-])O[C@H]3O[C@H](CO)[C@H](O)[C@H](O)[C@H]3O)[C@@H](O)[C@H]2O)C(=O)N1>>*N[C@@H](CO[C@@H]1OC[C@@H](O[C@@H]2O[C@H](CO)[C@H](O)[C@H](O[C@@H]3O[C@H](CO)[C@H](O)[C@H](O)[C@H]3O)[C@H]2O)[C@H](O)[C@H]1O)C(*)=O.O=C1C=CN([C@@H]2O[C@H](COP(=O)([O-])OP(=O)([O-])[O-])[C@@H](O)[C@H]2O)C(=O)N1.[H+]
Status: approved, chemically balanced.

Enzymes curated in Swiss-Prot (4 proteins, 4 organisms):
- Caenorhabditis elegans: sqv-2 (Q9N491; experimental; PMID:12584198)
- Homo sapiens (Human): B3GALT6 (Q96L58; physiological direction left-to-right; experimental; PMID:11551958, PMID:23664117)
- Mus musculus (Mouse): B3galt6 (Q91Z92; physiological direction left-to-right; by similarity)
- Schizosaccharomyces pombe (strain 972 / ATCC 24843) (Fission yeast): pvg3 (Q9USX0)

Literature: PMID:3924029, PMID:11551958, PMID:1150655

Enzyme classification: EC 2.4.1.134, galactosylxylosylprotein 3-beta-galactosyltransferase
Gene Ontology function: GO:0047220 galactosylxylosylprotein 3-beta-galactosyltransferase activity
Cross-references: MetaCyc 2.4.1.134-RXN; KEGG R05927
Rhea entry RHEA:11780.
